iECH74115_1262: Glutamate metabolism
Organism: Escherichia coli O157:H7 str. EC4115
1 reaction and 2 genes.

1. Glutamate synthase (NADPH), EC 1.4.1.13
   2-Oxoglutarate + L-Glutamine + H+ + Nicotinamide adenine dinucleotide phosphate - reduced -> 2 L-Glutamate + Nicotinamide adenine dinucleotide phosphate  (cytosol)
   Genes: gltB [ECH74115_4535] and gltD [ECH74115_4536]